Causal activity model. Organism: Mus musculus.

1. protein-macromolecule adaptor activity, enabled by Rimbp2 [sequence orthology: PMID 31848688]
Other statements:
- Rimbp2 (active in synaptic ribbon) [direct assay: PMID 31848688]

Gene products: Rimbp2

Model: Rimbp2 (MGI:MGI:2443235 )